Pathway figure: Rubicon in the autophagy pathway
Paper: Interplay of Oxidative Stress, Autophagy, and Rubicon in Ovarian Follicle Dynamics: Orchestrating Ovarian Aging. Kiyotaka Yamada, et al. Antioxidants (Basel). 2025 Aug;14(8). PMC12383119, F1
Possible Homo sapiens genes, matched automatically to the figure's text: ATG7, ATG3, BECN1, UVRAG

Caption: Role of Rubicon in the autophagy pathway. Autophagy is initiated by phagophore nucleation and elongation to form the double-membrane autophagosome, which then fuses with lysosomes to generate the autolysosome, where enclosed cargo is degraded. Following cargo degradation, p62 dissociates from the isolation membrane, and LC3-II is delipidated to LC3-I and released from the membrane. The class III PI3K complex, which is composed of Beclin-1 (BECN1), hVps34, and p150, acts as an autophagosome-formation driver when bound to Atg14L, whereas its association with UVRAG promotes autophagosome maturation. Rubicon binds to the PI3K complex and directly interacts with Rab7, thereby inhibiting the Rab7–HOPS (homotypic fusion and protein sorting) machinery and suppressing autophagosome formation, which contributes to overall autophagy inhibition
